Pathway: glycine biosynthesis
Organism: Xanthomonas oryzae pv. oryzae (strain KACC10331 / KXO85)

Class: Amino-acid biosynthesis

Sub-pathway: glycine from L-serine
Step 1 of 1: Serine hydroxymethyltransferase, gene glyA (XOO3860), UniProt Q5GW07, EC 2.1.2.1
  (6R)-5,10-methylene-5,6,7,8-tetrahydrofolate + glycine + H2O = (6S)-5,6,7,8-tetrahydrofolate + L-serine [RHEA:15481]
  Cofactors: pyridoxal 5'-phosphate
  Location: Cytoplasm
  Evidence for the pathway: by sequence model
